MNXR167831: pikromycin synthase

Reaction: 2 oxidized [2Fe-2S]-[ferredoxin] + methymycin + H2O = 2 reduced [2Fe-2S]-[ferredoxin] + 10-deoxymethymycin + O2
Not balanced or not checked.
EC numbers: 1.14.15.33 (pikromycin synthase)

The same reaction in each source database:
- Rhea 40539: 10-deoxymethymycin + 2 reduced [2Fe-2S]-[ferredoxin] + O2 + 2 H(+) = methymycin + 2 oxidized [2Fe-2S]-[ferredoxin] + H2O
